Drug group: Seladelpar
KEGG drug group DG02957

Members:
- D11256  Seladelpar (USAN/INN)
- D11257  Seladelpar lysine (USAN); Seladelpar L-lysine hydrate (JAN)  <US>

Comment:
- ATC code: A05AX07
